Organism: Mus musculus
Assembly: Heterodimer

Components:
Rxrb (Retinoic acid receptor RXR-beta, UniProt P28704), 1 copy
Nr1h3 (Oxysterols receptor LXR-alpha, UniProt Q9Z0Y9), 1 copy

Ligands: 9-cis-retinoic acid (CHEBI:50648); oxysterol (CHEBI:53030)
Evidence: biological system reconstruction evidence based on orthology evidence used in manual assertion (ECO:0005544)
References: PMID 25271621

Complex: RXRbeta-LXRalpha nuclear hormone receptor complex
Complex Portal accession: CPX-717
Also called: NR2B2-NR1H3 complex

Member of the nuclear receptor (NR) family of ligand-regulated transcription factor complexes controlling the expression of numerous genes with a role in cellular differentiation, proliferation and apoptosis. Liver X receptors (LXR) function as transcription factors that mediate cholesterol, glucose and lipid metabolism and reverse cholesterol transport. The 9-cis retinoic acid receptor (retinoid X receptor, RXR) is an important member of the nuclear receptor family because it forms heterodimers with many other receptors, including the all-trans retinoic acid receptor (RAR). The effects of ligands on LXR, RXR, and other NRs are mediated through the ligand-binding domain (LBD). Upon ligand binding, the LBD undergoes a conformational change that results in the release of corepressors, the recruitment of coactivators, and the activation of transcription.

Properties: All RXR heterodimers cooperatively bind response elements composed of two hexameric half-sites arranged in a direct repeat configuration with characteristic inter-half-site spacings of 1-5 base-pairs (known as DR1-DR5, respectively), giving the complex specificity for a 12-mer motif. DR motifs are asymmetric and can be read in one direction only. RXR and partner NR first dimerize, then bind to the DNA which involves polar functional groups in the minor grooves of DNA, as well as a well-ordered hydration spine associating with the DNA structure. A minor groove compression at the protein-protein junction is also electrostatically favorable. RXR-LXR complexes preferentially bind DR4. RXR and partner NR first dimerize, then bind to the DNA which involves polar functional groups in the minor grooves of DNA, as well as a well-ordered hydration spine associating with the DNA structure. A minor groove compression at the protein-protein junction is also electrostatically favorable. The LBDs share a common, mainly alpha-helical, fold that embeds a hydrophopic ligand-binding pocket. Ligands can affect the conformation of the ligand-dependent activation function 2 (AF-2) residing in the C-terminal alpha helix. An agonist allows this alpha helix to cover the ligand-binding pocket, thereby providing one of the sides in the coactivator-binding pocket. Conversely, an antagonist induces a conformation change blocking the coactivator-binding site and/or leading to recruitment of corepressors.

Gene Ontology: positive regulation of transcription from RNA polymerase II promoter (GO:0045944); hormone-mediated signaling pathway (GO:0009755); retinoic acid binding (GO:0001972); DNA-binding transcription factor activity, RNA polymerase II-specific (GO:0000981); mRNA transcription from RNA polymerase II promoter (GO:0042789); retinoic acid-responsive element binding (GO:0044323); oxysterol binding (GO:0008142); RNA polymerase II transcription factor complex (GO:0090575)